Causal activity model. Organism: Danio rerio.

1. activity of mapda [PMID 31934309]
   is causally upstream of or within camera-type eye development [PMID 31934309]
2. activity of ccdc126 [PMID 31934309]
   is causally upstream of or within camera-type eye development [PMID 31934309]
3. activity of ca14 [PMID 31934309]
   is causally upstream of or within camera-type eye development [PMID 31934309]
4. activity of dkk3b [PMID 31934309]
   is causally upstream of or within camera-type eye development [PMID 31934309]
5. activity of fam169aa [PMID 31934309]
   is causally upstream of or within camera-type eye development [PMID 31934309]
6. activity of fam169ab [PMID 31934309]
   is causally upstream of or within camera-type eye development [PMID 31934309]
7. activity of grifin [PMID 31934309]
   is causally upstream of or within camera-type eye development [PMID 31934309]
8. activity of kcnj14 [PMID 31934309]
   is causally upstream of or within camera-type eye development [PMID 31934309]
9. activity of lrit2 [PMID 31934309]
   is causally upstream of or within camera-type eye development [PMID 31934309]
10. activity of ppef2a [PMID 31934309]
   is causally upstream of or within camera-type eye development [PMID 31934309]
11. activity of ppef2b [PMID 31934309]
   is causally upstream of or within camera-type eye development [PMID 31934309]
12. activity of ppm1na [PMID 31934309]
   is causally upstream of or within camera-type eye development [PMID 31934309]
13. activity of dhx32b [PMID 31934309]
   is causally upstream of or within lens development in camera-type eye [PMID 31934309]
14. activity of dkk3b [PMID 31934309]
   is causally upstream of or within lens development in camera-type eye [PMID 31934309]
15. activity of wdr17 [PMID 31934309]
   is causally upstream of or within lens development in camera-type eye [PMID 31934309]
16. activity of ca14 [PMID 31934309]
   is causally upstream of or within lens development in camera-type eye [PMID 31934309]
17. activity of ankrd33aa [PMID 31934309]
   is causally upstream of or within camera-type eye development [PMID 31934309]
18. activity of ankrd33ab [PMID 31934309]
   is causally upstream of or within camera-type eye development [PMID 31934309]

Gene products: ankrd33aa, ankrd33ab, ca14, ccdc126, dhx32b, dkk3b, fam169aa, fam169ab, grifin, kcnj14, lrit2, mapda, ppef2a, ppef2b, ppm1na, wdr17

Model: ZDB-PUB-200115-9 eye and lens development